Pathway figure: Interactions Between Genes From Aging Pathways May Influence Human Lifespan and Improve Animal to Human Translation
Paper: Interactions Between Genes From Aging Pathways May Influence Human Lifespan and Improve Animal to Human Translation. Svetlana Ukraintseva, et al. Front Cell Dev Biol. 2021;9:692020. PMC8417405, F2
Text mining of the figure suggests these Homo sapiens genes: HRAS, TSC1, TSC2, MDM2, PTEN, IGF1, ATM, ATR
Text mining of the figure suggests these Mus musculus genes: Ie, Tsc1, Tsc2, Mdm2, Pten, Atm, Atr

Caption: The interplay among “aging” pathways that have been a major focus of aging research over the last decades: IGF1/AKT/FOXO3 growth signaling, TP53/P21/P16 apoptosis and senescence, and mTOR/S6K autophagy and survival pathways. This Figure illustrates the complexity of the interactions between these pathways regulating cell responses to stress and damage, which may in turn impact tissue resilience, and, ultimately, influence organismal survival and lifespan. This Figure was prepared using MetaCore Pathway Map Creator (PMC) tool () from Clarivate Analytics. The PMC allows to connect gene products selected by the user in a picture showing the molecular interactions occurring between members of respective cellular processes and pathways. The latter are defined, annotated, and manually curated by Clarivate Analytics scientists based on the up-to-date literature and pathway libraries. Main protein classes shown on are annotated in .
